Automatic matches of the figure's words to Homo sapiens gene names (unchecked): SMAD2, SMAD6, SMAD5, SMAD4, SMAD7, SMAD1, SMAD9, TGFBR1, TGFB1, TGFB3, TGFBR2, TGFBR3, SKIL, SMAD3, SKI, TGFB2

Caption: Alterations of the Smad dependent TGF-beta pathways in Cancer. The components that are mutated, deleted or down-regulated, are shown in green, while the components that are amplified or over-expressed, are shown in red.
Paper: Alterations in the Smad pathway in human cancers. Debangshu Samanta, et al. Front Biosci (Landmark Ed). ;17:1281-1293. PMC4281477, F1
Pathway figure: Alterations of the Smad dependent TGF-beta pathways in Cancer
